SynGO synapse annotation of Rps15
GO-CAM causal activity model. Organism: Rattus norvegicus.
Rationale: 374 different proteins that copurify with a PSD fraction where identfied by LC-MS/MS. RS15_RAT was found among these proteins. For proteins coming from datasets derived from PSD (detergent-resistant synaptic junctions) preparations without defined selection / enrichment of the pre- or postsynaptic compartment we cannot assign these proteins to excitatory and/or inhibitory nor to the presynapse or / and postsynapse without further information.. Experimental description: "PSD fractions were prepared from rat forebrains largely as previously described (4, 9)." p. 21004 8/8/2017 Pim - Proteomics database search returned human RL15 protein, but this is a problem with the data base search configuration.
Gene products: Rps15

Annotated activities:
1. activity of Rps15 [cell fractionation, mass spectrometry: PMID 15020595]
   occurs in: synapse (part of forebrain) [PMID 15020595]